A mathematical model

Component membrane
  values: V = -73.505 millivolt, R = 8.314 joule per mole kelvin, T = 310 kelvin, F = 96.4853 coulomb per millimole, Cm = 50 picoF
  d(V)/dtime = (-1) / Cm * (i_Na + i_Ca_L + i_Ca_T + i_Kv + i_BK + i_NCX + i_NaK + i_NsK + i_NsNa + I_stim)
Component I_stim
  values: period = 10000 millisecond, Gcouple = 2.6 nanoS, t_ICCpeak = 300 millisecond, t_ICCplateau = 9700 millisecond, t_slope = 600 millisecond, f_1 = 12000 millisecond, f_2 = 300 millisecond, V_ICCrest = -57 millivolt, V_ICCamp = 33.5 millivolt
  stim_start = {period * 1 if time > period * 1 and time <= period * 2; period * 2 if time > period * 2 and time <= period * 3; period * 3 if time > period * 3 and time <= period * 4; period * 4 if time > period * 4 and time <= period * 5; otherwise 0}
  local_time = {-99 if stim_start = 0; otherwise time - stim_start}
  I_stim = {0 if local_time = -99; Gcouple * (V - (V_ICCrest + V_ICCamp * local_time / f_2)) if local_time < t_ICCpeak; Gcouple * (V - (V_ICCrest + V_ICCamp * (1 + exp((-f_1) / (2 * t_slope))) * 1 / (1 + exp((local_time - f_2 - 0.5 * f_1) / t_slope)))) if local_time >= t_ICCpeak and local_time <= t_ICCplateau}
Component L_type_Ca_channel
  values: g_CaL = 1.44 nanoS
  E_Ca = R * T / (2 * F) * ln(Cao / Cai)
  i_Ca_L = g_CaL * O_CaL * (V - E_Ca)
Component L_type_Ca_channel_states
  values: O_CaL = 3.88576e-06, C0 = 0.815465, C1 = 0.152399, C2 = 0.0106805, C3 = 0.000332674, C0Ca = 0.0175888, C1Ca = 0.00328712, C2Ca = 0.000230369, C3Ca = 7.17547e-06, ICa = 8.38124e-08, IVs = 1.11933e-06, IVf = 4.09988e-06, IVfCa = 8.84307e-08, IVsCa = 2.4143e-08, Q10Ca = 2.1
  T_correction_Ca = Q10Ca^((T - 310) / 10)
  alpha = T_correction_Ca * 0.731 * exp(V / 30)
  beta = T_correction_Ca * 0.2149 * exp((-V) / 40)
  alpha_0 = 4 * alpha
  alpha_1 = 3 * alpha
  alpha_2 = 2 * alpha
  alpha_3 = 1 * alpha
  beta_0 = 1 * beta
  beta_1 = 2 * beta
  beta_2 = 3 * beta
  beta_3 = 4 * beta
  phi_f = T_correction_Ca * 0.4742 * exp(V / 10)
  phi_s = T_correction_Ca * 0.05956 * exp((-V) / 40)
  xi_f = T_correction_Ca * 0.01407 * exp((-V) / 300)
  xi_s = T_correction_Ca * 0.01213 * exp(V / 500)
  psi_f = T_correction_Ca * 0.02197 * exp(V / 500)
  psi_s = T_correction_Ca * 0.00232 * exp((-V) / 280)
  omega_f = beta_3 * xi_f * phi_f / (alpha_3 * psi_f)
  omega_s = beta_3 * xi_s * phi_s / (alpha_3 * psi_s)
  omega_sf = xi_s * psi_f / xi_f
  omega_fs = psi_s
  delta = T_correction_Ca * 0.01
  theta = T_correction_Ca * 4 / (1 + 1 / Cai)
  norm = C3 + C2 + C1 + C0 + C3Ca + C2Ca + C1Ca + C0Ca + O_CaL + ICa + IVs + IVf + IVsCa + IVfCa
  d(C3)/dtime = alpha_2 * C2 / norm - (alpha_3 + beta_2 + phi_s + phi_f + theta) * C3 / norm + beta_3 * O_CaL / norm + omega_f * IVf / norm + omega_s * IVs / norm + delta * C3Ca / norm
  d(C2)/dtime = alpha_1 * C1 / norm - (alpha_2 + beta_1 + theta) * C2 / norm + beta_2 * C3 / norm + delta * C2Ca / norm
  d(C1)/dtime = alpha_0 * C0 / norm - (alpha_1 + beta_0 + theta) * C1 / norm + beta_1 * C2 / norm + delta * C1Ca / norm
  d(C0)/dtime = (-(alpha_0 + theta)) * C0 / norm + beta_0 * C1 / norm + delta * C0Ca / norm
  d(C3Ca)/dtime = theta * C3 / norm + alpha_2 * C2Ca / norm - (alpha_3 + beta_2 + phi_f + phi_s + delta) * C3Ca / norm + beta_3 * ICa / norm + omega_f * IVfCa / norm + omega_s * IVsCa / norm
  d(C2Ca)/dtime = theta * C2 / norm + alpha_1 * C1Ca / norm - (alpha_2 + beta_1 + delta) * C2Ca / norm + beta_2 * C3Ca / norm
  d(C1Ca)/dtime = theta * C1 / norm + alpha_0 * C0Ca / norm - (alpha_1 + beta_0 + delta) * C1Ca / norm + beta_1 * C2Ca / norm
  d(C0Ca)/dtime = theta * C0 / norm - (alpha_0 + delta) * C0Ca / norm + beta_0 * C1Ca / norm
  d(O_CaL)/dtime = alpha_3 * C3 / norm - (beta_3 + psi_f + psi_s + theta) * O_CaL / norm + xi_f * IVf / norm + xi_s * IVs / norm + delta * ICa / norm
  d(ICa)/dtime = theta * O_CaL / norm + alpha_3 * C3Ca / norm - (beta_3 + psi_f + psi_s + delta) * ICa / norm + xi_f * IVfCa / norm + xi_s * IVsCa / norm
  d(IVs)/dtime = phi_s * C3 / norm + psi_s * O_CaL / norm + omega_fs * IVf / norm - (omega_s + xi_s + omega_sf + theta) * IVs / norm + delta * IVsCa / norm
  d(IVf)/dtime = phi_f * C3 / norm + psi_f * O_CaL / norm - (omega_f + xi_f + omega_fs + theta) * IVf / norm + omega_sf * IVs / norm + delta * IVfCa / norm
  d(IVsCa)/dtime = theta * IVs / norm + phi_s * C3Ca / norm + psi_s * ICa / norm + omega_fs * IVfCa / norm - (omega_s + xi_s + omega_sf + delta) * IVsCa / norm
  d(IVfCa)/dtime = theta * IVf / norm + phi_f * C3Ca / norm + psi_f * ICa / norm - (omega_f + xi_f + omega_fs + delta) * IVfCa / norm + omega_sf * IVsCa / norm
Component T_type_Ca_channel
  values: g_CaT = 0.0425 nanoS
  E_Ca = R * T / (2 * F) * ln(Cao / Cai)
  i_Ca_T = g_CaT * d_CaT * f_CaT * (V - E_Ca)
Component T_type_Ca_channel_d_gate
  values: d_CaT = 0.0791636, Q10Ca = 2.1
  T_correction_Ca = Q10Ca^((T - 297) / 10)
  d_CaT_inf = 1 / (1 + exp((-(V + 60.5)) / 5.3))
  tau_d_CaT = 1.9058 / T_correction_Ca
  d(d_CaT)/dtime = (d_CaT_inf - d_CaT) / tau_d_CaT
Component T_type_Ca_channel_f_gate
  values: f_CaT = 0.377832, Q10Ca = 2.1
  T_correction_Ca = Q10Ca^((T - 297) / 10)
  f_CaT_inf = 1 / (1 + exp((V + 75.5) / 4))
  tau_f_CaT = 0.38117 * (8.6 + 14.7 * exp((-(V + 50)) * (V + 50) / 900)) / T_correction_Ca
  d(f_CaT)/dtime = (f_CaT_inf - f_CaT) / tau_f_CaT
Component voltage_dep_K_channel
  values: g_Kv = 1.0217 nanoS
  i_Kv = g_Kv * x_Kv * y_Kv * (V - E_K)
  E_K = R * T / F * ln(Ko / Ki)
Component voltage_dep_K_channel_x_gate
  values: x_Kv = 0.147142, Q10K = 3.1
  T_correction_K = Q10K^((T - 297) / 10)
  x_Kv_inf = 1 / (1 + exp((-(V + 43)) / 17.36))
  tau_x_Kv = 4.7803 / T_correction_K
  d(x_Kv)/dtime = (x_Kv_inf - x_Kv) / tau_x_Kv
Component voltage_dep_K_channel_y_gate
  values: y_Kv = 0.999948, Q10K = 3.1
  T_correction_K = Q10K^((T - 297) / 10)
  y_Kv_inf = 1 / (1 + exp((V - 44.9) / 12.0096))
  tau_y_Kv = 763.756 / T_correction_K
  d(y_Kv)/dtime = (y_Kv_inf - y_Kv) / tau_y_Kv
Component Calcium_voltage_activated_potassium_channel
  values: g_BK = 80 nanoS
  E_K = R * T / F * ln(Ko / Ki)
  i_BK = g_BK * O4 * (V - E_K)
Component Calcium_voltage_activated_potassium_channel_states
  values: C0 = 0.483791, C1 = 0.385184, C2 = 0.115003, C3 = 0.0152603, C4 = 0.000759264, O0 = 6.94961e-07, O1 = 5.55637e-08, O2 = 2.85144e-08, O3 = 1.59833e-06, O4 = 1.82114e-06
  alpha = 1 * exp(8.47188 * V / (1 * T))
  beta = 1 * exp((-7.77556) * V / (1 * T))
  k_on = 40633
  k_off_C = 11
  k_off_O = 1.1
  k_C0O0 = 0.02162 * alpha
  k_C1O1 = 0.000869 * alpha
  k_C2O2 = 2.81e-05 * alpha
  k_C3O3 = 0.000781 * alpha
  k_C4O4 = 0.044324 * alpha
  k_O0C0 = 318.108 * beta
  k_O1C1 = 144.174 * beta
  k_O2C2 = 32.6594 * beta
  k_O3C3 = 0.095312 * beta
  k_O4C4 = 0.000106 * beta
  k_C0C1 = 4 * k_on * Cai
  k_C1C2 = 3 * k_on * Cai
  k_C2C3 = 2 * k_on * Cai
  k_C3C4 = 1 * k_on * Cai
  k_C4C3 = 4 * k_off_C
  k_C3C2 = 3 * k_off_C
  k_C2C1 = 2 * k_off_C
  k_C1C0 = 1 * k_off_C
  k_O0O1 = 4 * k_on * Cai
  k_O1O2 = 3 * k_on * Cai
  k_O2O3 = 2 * k_on * Cai
  k_O3O4 = 1 * k_on * Cai
  k_O4O3 = 4 * k_off_O
  k_O3O2 = 3 * k_off_O
  k_O2O1 = 2 * k_off_O
  k_O1O0 = 1 * k_off_O
  norm = C0 + C1 + C2 + C3 + C4 + O0 + O1 + O2 + O3 + O4
  d(C4)/dtime = (-(k_C4C3 + k_C4O4)) * C4 / norm + k_C3C4 * C3 / norm + k_O4C4 * O4 / norm
  d(C3)/dtime = (-(k_C3C2 + k_C3O3 + k_C3C4)) * C3 / norm + k_C2C3 * C2 / norm + k_O3C3 * O3 / norm + k_C4C3 * C4 / norm
  d(C2)/dtime = (-(k_C2C1 + k_C2O2 + k_C2C3)) * C2 / norm + k_C1C2 * C1 / norm + k_O2C2 * O2 / norm + k_C3C2 * C3 / norm
  d(C1)/dtime = (-(k_C1C0 + k_C1O1 + k_C1C2)) * C1 / norm + k_C0C1 * C0 / norm + k_O1C1 * O1 / norm + k_C2C1 * C2 / norm
  d(C0)/dtime = (-(k_C0C1 + k_C0O0)) * C0 / norm + k_C1C0 * C1 / norm + k_O0C0 * O0 / norm
  d(O4)/dtime = (-(k_O4O3 + k_O4C4)) * O4 / norm + k_O3O4 * O3 / norm + k_C4O4 * C4 / norm
  d(O3)/dtime = (-(k_O3O2 + k_O3C3 + k_O3O4)) * O3 / norm + k_O2O3 * O2 / norm + k_C3O3 * C3 / norm + k_O4O3 * O4 / norm
  d(O2)/dtime = (-(k_O2O1 + k_O2C2 + k_O2O3)) * O2 / norm + k_O1O2 * O1 / norm + k_C2O2 * C2 / norm + k_O3O2 * O3 / norm
  d(O1)/dtime = (-(k_O1O0 + k_O1C1 + k_O1O2)) * O1 / norm + k_O0O1 * O0 / norm + k_C1O1 * C1 / norm + k_O2O1 * O2 / norm
  d(O0)/dtime = (-(k_O0O1 + k_O0C0)) * O0 / norm + k_O1O0 * O1 / norm + k_C0O0 * C0 / norm
Component sodium_current
  values: g_Na = 25.1 nanoS
  i_Na = g_Na * O_Na * (V - E_Na)
  E_Na = R * T / F * ln(Nao / Nai)
Component Na_channel_states
  values: O_Na = 1.9676e-06, C1 = 0.0119443, C2 = 0.0109545, C3 = 0.973783, I1 = 0.000126883, I2 = 0.00318975, Q10Na = 2.45
  T_correction_Na = 1 * Q10Na^((T - 297) / 10)
  k_I2I1 = T_correction_Na * 0.0039239 * exp(2.6793 + 0.0061468 * V)
  k_I1O = T_correction_Na * 0.12052 * exp(-9.6028 + 0.083025 * V)
  k_OC1 = T_correction_Na * 2.391 * exp(-13.335 - 0.25289 * V)
  k_C1C2 = T_correction_Na * 3.1566 * exp(0.36352 + 0.077193 * V)
  k_C2C3 = T_correction_Na * 0.55432 * exp(-0.099074 + 0.036441 * V)
  k_C3C2 = T_correction_Na * 0.00052548 * exp(-0.069102 + 0.0031945 * V)
  k_C2C1 = T_correction_Na * 1.4496 * exp(-0.1566 + 0.058353 * V)
  k_C1O = T_correction_Na * 1.5329 * exp(0.0093193 + 0.041075 * V)
  k_OI1 = T_correction_Na * 1.6164 * exp(0.30763 + 0.0060535 * V)
  k_I1I2 = T_correction_Na * 0.027735 * exp(0.05149 - 0.046865 * V)
  k_I1C1 = T_correction_Na * 1.9046 * exp(-2.484 + 0.020406 * V)
  k_C1I1 = T_correction_Na * 0.00021688 * exp(-0.063438 + 0.0046683 * V)
  norm = O_Na + C1 + C2 + C3 + I1 + I2
  d(C3)/dtime = (-k_C3C2) * C3 / norm + k_C2C3 * C2 / norm
  d(C2)/dtime = (-(k_C2C1 + k_C2C3)) * C2 / norm + k_C1C2 * C1 / norm + k_C3C2 * C3 / norm
  d(C1)/dtime = (-(k_C1C2 + k_C1O + k_C1I1)) * C1 / norm + k_OC1 * O_Na / norm + k_C2C1 * C2 / norm + k_I1C1 * I1 / norm
  d(O_Na)/dtime = (-(k_OC1 + k_OI1)) * O_Na / norm + k_C1O * C1 / norm + k_I1O * I1 / norm
  d(I2)/dtime = (-k_I2I1) * I2 / norm + k_I1I2 * I1 / norm
  d(I1)/dtime = (-(k_I1O + k_I1I2 + k_I1C1)) * I1 / norm + k_I2I1 * I2 / norm + k_C1I1 * C1 / norm + k_OI1 * O_Na / norm
Component Na_Ca_exchanger
  values: P_NCX = 1992.34 picoA, K_mCa = 1.38 millimolar, K_mNai = 87.5 millimolar, k_sat = 0.1, gamma = 0.35
  i_NCX = P_NCX * (exp(gamma * V * F / (R * T)) * Nai^3 * Cao - 2.5 * exp((gamma - 1) * V * F / (R * T)) * Nao^3 * Cai) / ((K_mNai^3 + Nao^3) * (K_mCa + Cao) * (1 + k_sat * exp((gamma - 1) * V * F / (R * T))))
Component sodium_potassium_pump
  values: P_NaK = 9.26 picoA, K_mK = 1 millimolar, K_mNa = 40 millimolar
  i_NaK = P_NaK * Ko * Nai / ((Ko + K_mK) * (K_mNa + Nai) * (1 + 0.1245 * exp((-0.1) * V * F / (R * T)) + 0.0353 * exp((-V) * F / (R * T))))
Component non_specific_Na_current
  values: g_NsNa = 0.022488 nanoS
  E_Na = R * T / F * ln(Nao / Nai)
  i_NsNa = g_NsNa * (V - E_Na)
Component non_specific_K_current
  values: g_NsK = 0.017512 nanoS
  E_K = R * T / F * ln(Ko / Ki)
  i_NsK = g_NsK * (V - E_K)
Component ionic_concentrations
  values: Nai = 10.5731 millimolar, Nao = 140 millimolar, Ki = 153.604 millimolar, Ko = 5.4 millimolar, Cai = 5.38844e-05 millimolar, Cao = 2 millimolar, CRT_total = 0.034 millimolar, CaM_total = 0.012 millimolar, K_D_CRT = 0.0009 millimolar, K_D_CaM = 0.0001 millimolar4, n_CRT = 1, n_CaM = 4
  V_myo = 3.5e-12
  d(Nai)/dtime = (-1 / 1e+15) * (i_Na + i_NsNa + i_NCX * 3 + i_NaK * 3) / (V_myo * F)
  d(Ki)/dtime = (-1e-15) * (i_Kv + i_BK + i_NsK + I_stim - i_NaK * 2) / (V_myo * F)
  d(Cai)/dtime = (-1e-15) * (i_Ca_L + i_Ca_T - i_NCX * 2) / (2 * V_myo * F) / (1 + n_CRT * CRT_total * K_D_CRT * Cai^(n_CRT - 1) / (Cai^n_CRT + K_D_CRT)^2 + n_CaM * CaM_total * K_D_CaM * Cai^(n_CaM - 1) / (Cai^n_CaM + K_D_CaM)^2)

This is A Quantitative Model of Human Jejunal Smooth Muscle Cell Electrophysiology (CellML model, repository Caedmoon/GI_SMC_model).



This CellML model represents the human jejunal smooth muscle cell of the small intestine, and describes four slow waves with a 10s period. For more details, please refer to the original paper, visit the lab's website or contact the author Yong Cheng.
ABSTRACT: Recently, a number of ion channel mutations have been identified in the smooth muscle cells of the human jejunum. Although these are potentially significant in understanding diseases that are currently of unknown etiology, no suitable computational cell model exists to evaluate the effects of such mutations. Here, therefore, a biophysically based single cell model of human jejunal smooth muscle electrophysiology is presented. The resulting cellular description is able to reproduce experimentally recorded slow wave activity and produces realistic responses to a number of perturbations, providing a solid platform on which the causes of intestinal myopathies can be investigated.
The original paper reference is cited below:
A Quantitative Model of Human Jejunal Smooth Muscle Cell Electrophysiology, Yong Cheng Poh, Alberto Corrias, Nicholas Cheng, Martin Lindsay Buist, 2012, PLoS ONE, 7(8): e42385. PubMed ID: 22912702